Pathway figure: Signaling pathways in osteoclast activation
Paper: Molecular and Cellular Pathways Contributing to Joint Damage in Rheumatoid Arthritis. Qinghua Fang, et al. Mediators Inflamm. 2020;2020:3830212. PMC7103059, F3
Text mining of the figure suggests these Homo sapiens genes: CD86, CD80, CD28, TRAF2, TRAF6, SRC, 100187907, MMP9, MITF, FOS

Caption: Signaling pathways in osteoclast activation. During RA pathogenesis, antigen-presenting cells after uptake of an autoantigen or pathogenic molecules process and present antigenic determinants on their cell surface in conjunction with arthritis-permissible HLA/MHC class II molecules, which activate differentiation of T cells into different subphenotypes. The activated T cells secrete various cytokines like IL-6, IL-7, IL-10, IL-12, IL-17, IL-23, and IFN-γ. These cytokines modulate macrophages to secrete various pro- and/or anti-inflammatory cytokines and other inflammatory mediators. Upon exposure to the inflammatory cytokines, fibroblast-like synoviocytes express RANKL, which binds with its receptor (RANK) present on the cell surface of activated macrophages initiating the RANK/RANKL pathway through TRAF 2, 5, and 6 proteins, which leads to the activation of downstream NF-κB, MAPK, NFATc1, and Src signaling cascades. These factors after translocation initiate the expression of genes like TRAP, CtsK, and MMP-9 in the nucleus, which promote osteoclastogenesis and bone resorption. TLR: toll-like receptor; TCR: T cell receptor; CtsK: cathepsin K; I-κB: inhibitor of the NF-κB transcription factor; IL: interleukin; IFN-γ: interferon gamma; MAPK: mitogen-activated protein kinase; MHC II: major histocompatibility complex II; MITF: microphthalmia-associated transcription factor; MMP 9: matrix metalloproteinase 9; NFATc1: nuclear factor of activated T cells, calcineurin-dependent 1; NF-κB: nuclear factor kappa B; p50 and p65: REL-associated proteins (also called NF-κB1 and RelA) involved in NF-κB heterodimer formation and nuclear translocation and activation; RANK: receptor activator of nuclear factor-κB; RANKL: receptor activator of nuclear factor κB ligand; Src: intracellular non-receptor tyrosine kinase; TRAF: TNF receptor-associated factor; TRAP: tartrate-resistant acid phosphatase. c-Jun and c-Fos form the early response transcription factor, AP-1.
